1alpha-hydroxyandrost-4-ene-3,17-dione (cpd31738) in ModelSEED biochemistry

formula C19H26O3, charge 0, mass 302.413; SMILES C[C@@]12C(=CC(=O)C[C@@H]1O)CC[C@@H]1[C@@H]2CC[C@]2(C)C(=O)CC[C@@H]12; InChIKey JVRABWKGNATXPC-HQRJMKCBSA-N

Synonyms: (1alpha)-1-hydroxyandrost-4-ene-3,17-dione; 1alpha-hydroxyandrostenedione

MetaCyc CPD-18924; ChEBI 133778

Formed in:
- O2 + 2 H+ + Androstenedione + 2 Reduced-ferredoxins <=> H2O + 2 Oxidized-ferredoxins + 1alpha-hydroxyandrost-4-ene-3,17-dione (rxn41542)
- O2 + 2 H+ + Androstenedione + 2 reduced [2Fe-2S]-[ferredoxin] <=> H2O + 1alpha-hydroxyandrost-4-ene-3,17-dione + 2 oxidized [2Fe-2S]-[ferredoxin] (rxn53020)